Automatic matches of the figure's words to Homo sapiens gene names (unchecked): TLR1, TLR2, TLR3, TLR4, TLR5, TLR6, TLR7, TLR8, TLR9, TLR10, TNFRSF1A, MAP3K7, NR2C2, IKBKG, CHUK, IKBKB, IKBKE, TBK1, CD40, ARHGEF7, ASCC1, H3P40, NFKBIA, RELA, SYT1, GORASP1, WNK1, TRBV20OR9-2, TRA, TRB, TRD, TRG, IL1R1

Caption: NF-κB signaling pathway. TNFR: tumor necrosis factor receptor; TLR: Toll-like receptor; TCR: T cell receptor; IL-1R: interleukin 1 receptor; TAK1: TGF-β-activated protein kinase 1; NEMO: NF-κB essential modulator; IKKα: inhibitor of κB (IκB) kinase α; IKKβ: inhibitor of κB (IκB) kinase β
Paper: New Insights into Antioxidant Peptides: An Overview of Efficient Screening, Evaluation Models, Molecular Mechanisms, and Applications. Yuhao Zhang, et al. Antioxidants (Basel). 2024 Feb;13(2). PMC10886007, F6
Pathway figure: NFKB signaling pathway
